MNXR197029: UDP-alpha-D-galactose:N-acetyl-alpha-D-glucosaminyl-diphospho-ditrans,octacis-undecaprenol 3-alpha-galactosyltransferase (configuration-retaining)

Reaction: UDP (MNXM1102128) + alpha-D-Gal-(1->3)-alpha-D-GlcNAc-diphospho-ditrans,octacis-undecaprenol (MNXM1368526) + H(+) (MNXM1) = UDP-alpha-D-galactose (MNXM1104754) + N-Acetyl-D-glucosaminyldiphosphoundecaprenol (MNXM1363752)
Mass and charge balanced.
Compounds:
- UDP (MNXM1102128; chebi:58223), C9H11N2O12P2, charge -3, SMILES O=C1C=CN([C@@H]2O[C@H](COP(=O)([O-])OP(=O)([O-])[O-])[C@@H](O)[C@H]2O)C(=O)N1
- alpha-D-Gal-(1->3)-alpha-D-GlcNAc-diphospho-ditrans,octacis-undecaprenol (MNXM1368526; keggC:C21493), C69H115NO17P2, charge 0, SMILES CC(=O)N[C@H]1[C@@H](OP(=O)(O)OP(=O)(O)OC/C=C(/C)CC/C=C(/C)CC/C=C(/C)CC/C=C(/C)CC/C=C(/C)CC/C=C(/C)CC/C=C(/C)CC/C=C(/C)CC/C=C(\C)CC/C=C(\C)CCC=C(C)C)O[C@H](CO)[C@@H](O)[C@@H]1O[C@H]1O[C@H](CO)[C@H](O)[C@H](O)[C@H]1O
- H(+) (MNXM1; mnx:PROTON), H, charge 1, SMILES [H+]
- UDP-alpha-D-galactose (MNXM1104754; chebi:66914), C15H22N2O17P2, charge -2, SMILES O=C1C=CN([C@@H]2O[C@H](COP(=O)([O-])OP(=O)([O-])O[C@H]3O[C@H](CO)[C@H](O)[C@H](O)[C@H]3O)[C@@H](O)[C@H]2O)C(=O)N1
- N-Acetyl-D-glucosaminyldiphosphoundecaprenol (MNXM1363752; keggC:C01289), C63H105NO12P2, charge 0, SMILES CC(=O)N[C@H]1[C@@H](OP(=O)(O)OP(=O)(O)OC/C=C(/C)CC/C=C(/C)CC/C=C(/C)CC/C=C(/C)CC/C=C(/C)CC/C=C(/C)CC/C=C(/C)CC/C=C(/C)CC/C=C(\C)CC/C=C(\C)CCC=C(C)C)O[C@H](CO)[C@@H](O)[C@@H]1O
EC numbers: 2.4.1.343 (UDP-Gal:alpha-D-GlcNAc-diphosphoundecaprenol alpha-1,3-galactosyltransferase)

The same reaction in each source database:
- KEGG R11599 (UDP-alpha-D-galactose:N-acetyl-alpha-D-glucosaminyl-diphospho-ditrans,octacis-undecaprenol 3-alpha-galactosyltransferase (configuration-retaining)): UDP-alpha-D-galactose + N-Acetyl-D-glucosaminyldiphosphoundecaprenol <=> UDP + alpha-D-Gal-(1->3)-alpha-D-GlcNAc-diphospho-ditrans,octacis-undecaprenol
